L-fucose degradation II

Organisms with evidence: Escherichia coli str. K-12 substr. MG1655
Source: MetaCyc
The source copy stores no step order; order and directions below are inferred from shared metabolites.

Steps:
1. α-L-fucopyranose <=> β-L-fucopyranose (EC 5.1.3.29; RXN0-5298; spontaneous)
   enzyme: L-fucose mutarotase [Escherichia coli], encoded by fucU (b2804); located in cytosol
2. β-L-fucopyranose + NADP+ => L-fucono-1,5-lactone + NADPH + H+ (EC 1.1.1.ey; RXN-22637)
   enzyme: L-fucose dehydrogenase, gene not recorded
3. L-fucono-1,5-lactone + H2O => L-fuconate + H+ (EC 3.1.1.am; RXN-22640)
   enzyme: L-fucono-1,5-lactonase, gene not recorded
4. L-fuconate => 2-dehydro-3-deoxy-L-fuconate + H2O (EC 4.2.1.68; L-FUCONATE-HYDRATASE-RXN)
   enzyme: L-fuconate dehydratase, gene not recorded
5. reaction without a stored equation (RXN-23808)

Genes (1): fucU

Identifier: PWY-8444
Pathway class: L-Fucose Degradation
Expected taxonomic range: Bacteria
Key reactions: 2-dehydro-3-deoxy-L-fuconate aldolase
